Pathway figure: Epicatechin modulates stress-resistance in C. elegans via insulin/IGF-1 signaling pathway
Paper: Epicatechin modulates stress-resistance in C. elegans via insulin/IGF-1 signaling pathway. Begoña Ayuda-Durán, et al. PLoS One. 2019;14(1):e0199483. PMC6349306, F1
Automatic matches of the figure's words to Caenorhabditis elegans gene names (unchecked): daf-2, age-1, daf-18, pdk-1, akt-2, sgk-1, akt-1, skn-1, daf-16, hsf-1
Automatic matches of the figure's words to Homo sapiens gene names (unchecked): PDK1, AKT2, SGK1, AKT1
Automatic matches of the figure's words to Mus musculus gene names (unchecked): Pdk1, Akt2, Sgk1, Akt1, Hsf1

Caption: . Scheme of C. elegans IIS pathway.
